Relations of Homo sapiens MIR330 in Comparative Toxicogenomics Database, through Pathway Commons
Pathway Commons computed the links between genes from records about chemicals. Many just mean that two genes share a chemical or a treatment in the cited papers.

MIR330 changes the state of IL1B [PMID 33049095]; IL6 [PMID 33049095]; TNF [PMID 33049095].
MIR330 controls expression of CASP3 [PMID 33049095]; PRNCR1 [PMID 33049095].
MIR330 has its expression controlled by PRNCR1 [PMID 33049095].
MIR330 is affected by 17beta-estradiol [PMID 24877718]; 2,3,7,8-tetrachlorodibenzodioxine [PMID 30096437]; PhIP [PMID 24877718]; benzo[a]pyrene [PMID 27901495]; formaldehyde [PMID 21147603]; hydrogen peroxide [PMID 26339600]; sirolimus [PMID 25307878]; sodium arsenite [PMID 32068019, 34032870].